ModelSEED model template for human. Each reaction is followed by the functional roles that bring it into a model.

DDT <=> H+ + Cl- + DDE (rxn03116; conditional)
O2 + DDE <=> 1,1-Dichloro-2-(dihydroxy-4'-chlorophenyl)-2-(4'- chlorophenyl)ethylene (rxn03772; gapfilling)
O2 + 1,1-Dichloro-2-(dihydroxy-4'-chlorophenyl)-2-(4'- chlorophenyl)ethylene <=> H+ + 6-Oxo-2-hydroxy-7-(4'-chlorophenyl)-3,8,8-trichloroocta-2E,4E,7E- trienoate (rxn03569; gapfilling)
H2O + 6-Oxo-2-hydroxy-7-(4'-chlorophenyl)-3,8,8-trichloroocta-2E,4E,7E- trienoate <=> H+ + 2-(4'-Chlorophenyl)-3,3-dichloropropenoate + 2-Hydroxy-3-chloropenta-2,4-dienoate (rxn06905; conditional)
NAD + cis-2,3-Dihydrodiol DDT <=> NADH + H+ + 2,3-Dihydroxy DDT (rxn03567; conditional)
NADP + cis-2,3-Dihydrodiol DDT <=> NADPH + H+ + 2,3-Dihydroxy DDT (rxn03568; conditional)
O2 + 2,3-Dihydroxy DDT <=> H+ + 6-Oxo-2-hydroxy-7-(4'-chlorophenyl)-3,8,8,8-tetrachloroocta-2E,4E- dienoate (rxn03570; gapfilling)
CO2 + DDM <=> H+ + DDA (rxn03677; conditional)
DDD <=> H+ + Cl- + DDMU (rxn03685; conditional)
DDMS <=> H+ + Cl- + DDNU (rxn03686; conditional)
DDOH <=> H2O + DDNU (rxn03775; gapfilling)
H2O + DDMS <=> H+ + Cl- + DDOH (rxn03774; gapfilling)

The pathway above is DDT degradation.